PMID:9148910 POLD2 Hsap
Organism: Homo sapiens
Type: Gene Ontology causal activity model
Gene products: POLD2

Activities:
1. enzyme activator activity, enabled by POLD2 [direct assay: PMID 9148910]
2. DNA polymerase binding, enabled by POLD2 [physical interaction: PMID 9148910]